Pomk (MGI:MGI:1921903)
Organism: Mus musculus
Type: Gene Ontology causal activity model

Annotated activities:
- Pomk has carbohydrate kinase activity; input Dag1 [PMID 23929950]
- Pomk acts causally upstream of or within neuromuscular process [PMID 21746835]
- Pomk acts causally upstream of or within sensory perception of pain [PMID 21746835]
- Pomk acts causally upstream of or within brain development (results in development of brain) [PMID 21746835]
- Pomk acts causally upstream of or within learning or memory [PMID 21746835]
Other statements:
- Pomk (located in endoplasmic reticulum membrane (part of liver)) [PMID 23929950]